PEDS1 (Homo sapiens): relations recorded in Comparative Toxicogenomics Database
This database curates links between chemicals and genes. Its gene-to-gene pairs are inferred by rule, often only because both genes are linked to the same chemical, so the cited papers may not show a direct effect.

PEDS1 is affected by 17beta-estradiol [PMID 23019147]; Arsenic [PMID 25304211]; CGP 52608 [PMID 28238834]; N(alpha)-methyl-L-tryptophan [PMID 31054353]; aristolochic acid A [PMID 33212167]; benzo[a]pyrene [PMID 27901495]; bisphenol A [PMID 31601247]; cyclosporin A [PMID 20106945]; diazinon [PMID 22964155]; methylmercury chloride [PMID 28001369]; thimerosal [PMID 27188386]; trichostatin A [PMID 28542535]; valproic acid [PMID 23179753, 28001369].
PEDS1 is in a complex with RORA.